# hsa-miR-7108-5p

Organism: Homo sapiens
Source: miRTarBase
Content: experimentally tested microRNA to target interactions; genes are those of the organism named

Weak evidence from HITS-CLIP, PMID 19536157 (7):
ACIN1 ALDH1L2 CFAP410 GRID2IP KCNC3 KLK2 POC1A

Weak evidence from HITS-CLIP, PMID 21572407 (1):
IGF2BP1

Weak evidence from HITS-CLIP, PMID 23313552 (6):
NUP98, MRPS25, ZNF528, GP5, CTNNB1, SCAMP3

Weak evidence from HITS-CLIP, PMID 23824327 (8):
- LRRC3C (leucine rich repeat containing 3C)
- CNNM3 (cyclin and CBS domain divalent metal cation transport mediator 3)
- SCRT2 (scratch family transcriptional repressor 2)
- AGTRAP (angiotensin II receptor associated protein)
- CRY2 (cryptochrome circadian regulator 2)
- PXMP4 (peroxisomal membrane protein 4)
- IL1RAPL1 (interleukin 1 receptor accessory protein like 1)
- SLC25A33 (solute carrier family 25 member 33)

Weak evidence from HITS-CLIP, PMID 24906430 (1):
- CARNS1 (carnosine synthase 1)

Weak evidence from HITS-CLIP, PMID 27418678 (4):
- IL40 (interleukin 40)
- HSD17B12 (hydroxysteroid 17-beta dehydrogenase 12)
- LYSET (lysosomal enzyme trafficking factor)
- HOOK3 (hook microtubule tethering protein 3)

Weak evidence from HITS-CLIP, PMID 28735896 (1):
AKR1A1

Weak evidence from PAR-CLIP, PMID 20371350 (2):
LRRC58 FIGNL1

Weak evidence from PAR-CLIP, PMID 21572407 (3):
- ZNF678 (zinc finger protein 678)
- MARCHF9 (membrane associated ring-CH-type finger 9)
- KBTBD6 (kelch repeat and BTB domain containing 6)

Weak evidence from PAR-CLIP, PMID 22012620 (5):
- BORCS5 (BLOC-1 related complex subunit 5)
- TXLNG (taxilin gamma)
- ZNF76 (zinc finger protein 76)
- ZNF331 (zinc finger protein 331)
- NRF1 (nuclear respiratory factor 1)

Weak evidence from PAR-CLIP, PMID 22100165 (4):
ECHDC3 TBCEL JADE2 METAP2

Weak evidence from PAR-CLIP, PMID 23446348 (2):
- SH3BP4 (SH3 domain binding protein 4)
- SOCS5 (suppressor of cytokine signaling 5)

Weak evidence from PAR-CLIP, PMID 23592263 (7):
HMGA1, GNB1L, EDEM3, BCL9L, DDN, SLC39A9, SREBF1

Weak evidence from PAR-CLIP, PMID 24398324 (2):
SMAD7, ZBTB4

Weak evidence from PAR-CLIP, PMID 26701625 (9):
- DDA1 (DET1 and DDB1 associated 1)
- EIF2S3 (eukaryotic translation initiation factor 2 subunit gamma)
- ELFN2 (extracellular leucine rich repeat and fibronectin type III domain containing 2)
- HDGF (heparin binding growth factor)
- KIF21B (kinesin family member 21B)
- LRRC59 (leucine rich repeat containing 59)
- MPP2 (MAGUK p55 scaffold protein 2)
- MRPS18A (mitochondrial ribosomal protein S18A)
- NACC1 (nucleus accumbens associated 1)

Weak evidence from PAR-CLIP, PMID 27292025 (4):
DGAT2L6 RNF126 RPL41 SMCR8
